MNXR137177: Ubiquinone biosynthesis monooxygenase COQ6

Reaction: 3-demethylubiquinone-9 (MNXM1370749) = O2 (MNXM735438) + 2-methoxy-5-methyl-6-all-trans-nonaprenyl-1,4-benzoquinone (MNXM9870)
Not balanced or not checked.

The same reaction in each source database:
- ModelSEED rxn12880 (Ubiquinone biosynthesis monooxygenase COQ6; COQ6): O2 + 2-nonaprenyl-3-methyl-6-methoxy-1,4-benzoquinone = 3-Demethylubiquinone-9
